MNXR179961: pyruvate carboxy-lyase (acetaldehyde-forming)

Reaction: CO2 (MNXM13) + acetaldehyde (MNXM75) = pyruvate (MNXM23) + ADP (MNXM40333)
Not balanced or not checked.
Compounds:
- CO2 (MNXM13; chebi:16526), CO2, charge 0, SMILES O=C=O
- acetaldehyde (MNXM75; chebi:15343), C2H4O, charge 0, SMILES CC=O
- pyruvate (MNXM23; chebi:15361), C3H3O3, charge -1, SMILES CC(=O)C(=O)[O-]
- ADP (MNXM40333; chebi:456216), C10H12N5O10P2, charge -3, SMILES NC1=NC=NC2=C1N=CN2[C@@H]1O[C@H](COP(=O)([O-])OP(=O)([O-])[O-])[C@@H](O)[C@H]1O
EC numbers: 4.1.1.1 (pyruvate decarboxylase)

The same reaction in each source database:
- ModelSEED rxn31646 (pyruvate carboxy-lyase (acetaldehyde-forming); R00224_c): ADP + Pyruvate = CO2 + Acetaldehyde
